Cholesterol metabolism in Balaenoptera acutorostrata (Common minke whale) (Balaena rostrata)

Class: Steroid metabolism

Member: Cytochrome P450 1A2, gene CYP1A2, UniProt Q3LFT9, EC 1.14.14.1, 4.2.1.152
  an organic molecule + reduced [NADPH--hemoprotein reductase] + O2 => an alcohol + oxidized [NADPH--hemoprotein reductase] + H2O + H(+) [RHEA:17149]
  17beta-estradiol + reduced [NADPH--hemoprotein reductase] + O2 => 2-hydroxy-17beta-estradiol + oxidized [NADPH--hemoprotein reductase] + H2O + H(+) [RHEA:47212]
  17beta-estradiol + reduced [NADPH--hemoprotein reductase] + O2 => 4-hydroxy-17beta-estradiol + oxidized [NADPH--hemoprotein reductase] + H2O + H(+) [RHEA:47280]
  estrone + reduced [NADPH--hemoprotein reductase] + O2 => 2-hydroxyestrone + oxidized [NADPH--hemoprotein reductase] + H2O + H(+) [RHEA:47208]
  estrone + reduced [NADPH--hemoprotein reductase] + O2 => 4-hydroxyestrone + oxidized [NADPH--hemoprotein reductase] + H2O + H(+) [RHEA:47292]
  cholesterol + reduced [NADPH--hemoprotein reductase] + O2 => 25-hydroxycholesterol + oxidized [NADPH--hemoprotein reductase] + H2O + H(+) [RHEA:50256]
  all-trans-retinol + reduced [NADPH--hemoprotein reductase] + O2 => all-trans-retinal + oxidized [NADPH--hemoprotein reductase] + 2 H2O + H(+) [RHEA:42092]
  all-trans-retinal + reduced [NADPH--hemoprotein reductase] + O2 => all-trans-retinoate + oxidized [NADPH--hemoprotein reductase] + H2O + 2 H(+) [RHEA:42088]
  (5Z,8Z,11Z,14Z)-eicosatetraenoate + reduced [NADPH--hemoprotein reductase] + O2 => (14R,15S)-epoxy-(5Z,8Z,11Z)-eicosatrienoate + oxidized [NADPH--hemoprotein reductase] + H2O + H(+) [RHEA:49860]
  (5Z,8Z,11Z,14Z)-eicosatetraenoate + reduced [NADPH--hemoprotein reductase] + O2 => (14S,15R)-epoxy-(5Z,8Z,11Z)-eicosatrienoate + oxidized [NADPH--hemoprotein reductase] + H2O + H(+) [RHEA:49856]
  (5Z,8Z,11Z,14Z,17Z)-eicosapentaenoate + reduced [NADPH--hemoprotein reductase] + O2 => (17R,18S)-epoxy-(5Z,8Z,11Z,14Z)-eicosatetraenoate + oxidized [NADPH--hemoprotein reductase] + H2O + H(+) [RHEA:39779]
  (4Z,7Z,10Z,13Z,16Z,19Z)-docosahexaenoate + reduced [NADPH--hemoprotein reductase] + O2 => (19R,20S)-epoxy-(4Z,7Z,10Z,13Z,16Z)-docosapentaenoate + oxidized [NADPH--hemoprotein reductase] + H2O + H(+) [RHEA:52120]
  (5S)-hydroperoxy-(6E,8Z,11Z,14Z)-eicosatetraenoate => 5-oxo-(6E,8Z,11Z,14Z)-eicosatetraenoate + H2O [RHEA:48632]
  (12S)-hydroperoxy-(5Z,8Z,10E,14Z)-eicosatetraenoate => 12-oxo-(5Z,8Z,10E,14Z)-eicosatetraenoate + H2O [RHEA:37947]
  (15S)-hydroperoxy-(5Z,8Z,11Z,13E)-eicosatetraenoate => 15-oxo-(5Z,8Z,11Z,13E)-eicosatetraenoate + H2O [RHEA:48636]
  (13S)-hydroperoxy-(9Z,11E)-octadecadienoate => 13-oxo-(9Z,11E)-octadecadienoate + H2O [RHEA:48716]
  (5Z,8Z,11Z,14Z)-eicosatetraenoate + reduced [NADPH--hemoprotein reductase] + O2 => 13-hydroxy-(5Z,8Z,11Z,14Z)-eicosatetraenoate + oxidized [NADPH--hemoprotein reductase] + H2O + H(+) [RHEA:52292]
  (5Z,8Z,11Z,14Z)-eicosatetraenoate + reduced [NADPH--hemoprotein reductase] + O2 => 19-hydroxy-(5Z,8Z,11Z,14Z)-eicosatetraenoate + oxidized [NADPH--hemoprotein reductase] + H2O + H(+) [RHEA:39759]
  (9Z,12Z)-octadecadienoate + reduced [NADPH--hemoprotein reductase] + O2 => 11-hydroxy-(9Z,12Z)-octadecadienoate + oxidized [NADPH--hemoprotein reductase] + H2O + H(+) [RHEA:52284]
  Cofactors: heme
  Location: Endoplasmic reticulum membrane; Peripheral membrane protein. Microsome membrane; Peripheral membrane protein
  Function: A cytochrome P450 monooxygenase involved in the metabolism of various endogenous substrates, including fatty acids, steroid hormones and vitamins. Mechanistically, uses molecular oxygen inserting one oxygen atom into a substrate, and reducing the second into a water molecule, with two electrons provided by NADPH via cytochrome P450 reductase (NADPH--hemoprotein reductase). Catalyzes the hydroxylation of carbon-hydrogen bonds. Exhibits high catalytic activity for the formation of hydroxyestrogens from estrone (E1) and 17beta-estradiol (E2), namely 2-hydroxy E1 and E2. Metabolizes cholesterol toward 25-hydroxycholesterol, a physiological regulator of cellular cholesterol homeostasis. May act as a major enzyme for all-trans retinoic acid biosynthesis in the liver. Catalyzes two successive oxidative transformation of all-trans retinol to all-trans retinal and then to the active form all-trans retinoic acid. Primarily catalyzes stereoselective epoxidation of the last double bond of polyunsaturated fatty acids (PUFA), displaying a strong preference for the (R,S) stereoisomer. Catalyzes bisallylic hydroxylation and omega-1 hydroxylation of PUFA. May also participate in eicosanoids metabolism by converting hydroperoxide species into oxo metabolites (lipoxygenase-like reaction, NADPH-independent). Plays a role in the oxidative metabolism of xenobiotics. Catalyzes the N-hydroxylation of heterocyclic amines and the O-deethylation of phenacetin. Metabolizes caffeine via N3-demethylation.
  Evidence for the pathway: by similarity
